Bucladesine
Canis lupus familiaris, Comparative Toxicogenomics Database, MeSH D003994

Effects on cell and tissue processes:
- Bucladesine inhibits the reaction [Epinephrine results in increased lipid catabolic process], in Blood (PMID 175376)
- Bucladesine results in increased lipid catabolic process, in Adipose Tissue (PMID 175376)
- [Epinephrine co-treated with Bucladesine] results in increased lipid catabolic process, in Adipose Tissue (PMID 175376)
- Amiloride inhibits the reaction [Bucladesine results in increased monoatomic ion transport], in Kidney, Epithelial Cells, Cell Line (PMID 14580365)
- Bucladesine results in increased monoatomic ion transport, in Kidney, Epithelial Cells, Cell Line (PMID 14580365)
- Bucladesine results in increased vasodilation, in Lung, Blood Vessels (PMID 12151940)
